SynGO synapse annotation of Vdac1
GO-CAM causal activity model. Organism: Rattus norvegicus.
Rationale: From Results section: "the immunoblot signal for VDAC1 was stronger in the PSD lane than in brain homogenate and synaptosome lanes (Fig. 2B, arrowhead), indicating that VDAC1 is enriched in the PSD fraction." "the immunoblot signal for VDAC1 was stronger in the PSD lane than in brain homogenate and synaptosome lanes (Fig. 2B, arrowhead), indicating that VDAC1 is enriched in the PSD fraction." 27/3/2018 Pim - Based on the known transmembrane topology of the protein, the "integral component of ... membrane" term was chosen.. Experimental description: From M$M section: "The PSD fraction was prepared from adult rat (Sprague±Dawley) forebrains by..."
Gene products: Vdac1

Annotated activities:
1. activity of Vdac1 [PMID 10208569]
   occurs in: postsynaptic density membrane [PMID 10208569]